SynGO synapse annotation of PDYN
GO-CAM causal activity model. Organism: Homo sapiens.
Rationale: Figure 2B: Immunoelectron microscopy demonstrates DCV localisation in mossy fibre terminals. The synaptic contacts are marked by arrowheads while the dynorphin immunoreactivity concentrated on DCVs is marked by arrows. Figure 3: Dynorphin labelled mossy fibre axon forms asymmetric synaptic contacts (marked by arrowheads) with dendritic spines. Dynorphin immunoreactivity concentrated on DCVs is marked by arrows. The synaptic vesicles can be used to compare for DCV morphology. Figure 10: Subcellular distribution of dynorphin immunoreactivity in structures other than the axon terminal. A: Cytoplasm B: Dendrite C: Spines. Note on Ab used: The cross-reactivity of this rabbit antiserum to dynorphin(9-17) was 100%, whereas, the cross-reactivity with dynorphin A(1-8), dynorphin A(1-13), dynorphin B, [leu]enkephalin, [Leu]enkephalin-Arg6, [Met]enkephalin, and alpha-neoendorphin was <0.1%. To check for specificity, control sections were processed with either omission of dynorphin antiserum or substitution of normal rabbit serum. However, the paper fails to add evidence for both cross-reactivity and specificity.. Experimental description: Surgical specimens from the hippocampal formation were obtained from seven patients with medically intractable Temporal Lobe Epilepsy. The individuals ranged in age from 23 to 42years (mean, 33.9 years) at the time of surgery. The age at the onset of epilepsy was 5 to 30 years (mean,13.9 years), and the duration of epilepsy was 3 to 36 years(mean, 20 years).
Gene products: PDYN

Annotated activities:
1. activity of PDYN [PMID 10098940]
   occurs in: neuronal dense core vesicle (part of hippocampal mossy fiber to CA3 synapse) [PMID 10098940]